MNXR196745: reaction in the MetaNetX namespace

Reaction: 2-aminobut-2-enoate (MNXM1368150) + H2O (WATER) = L-homoserine (MNXM353)
Mass and charge balanced.
Compounds:
- 2-aminobut-2-enoate (MNXM1368150; chebi:48306), C4H7NO2, charge 0, SMILES CC=C([NH3+])C(=O)[O-]
- H2O (WATER; mnx:WATER), H2O, charge 0, SMILES [H]O[H]
- L-homoserine (MNXM353; chebi:57476), C4H9NO3, charge 0, SMILES [NH3+][C@@H](CCO)C(=O)[O-]

The same reaction in each source database:
- Rhea 24919: L-homoserine = 2-aminobut-2-enoate + H2O
